A lipid-related gene of Arabidopsis thaliana (LIPID MAPS Proteome Database).

Domains: Bifunctional inhibitor/plant lipid transfer protein/seed storage helical domain

Name of this entry: AT2G14846, bifunctional inhibitor/lipid-transfer protein/seed storage 2S albumin-like protein (Arabidopsis thaliana).